Kinetic measurements of one enzymatic reaction
Bos taurus: beta-N-acetylglucosaminylglycopeptide beta-1,4-galactosyltransferase (EC 2.4.1.38), B4GALT1 (P08037). Source: Mutation of arginine 228 to lysine enhances the glucosyltransferase activity of bovine beta-1,4-galactosyltransferase I (PMID 15736931).
  - forward direction; activated by alpha-Lactalbumin; Km(UDPgalactose) 1.05e-05 ± 9e-07 M, kcat 0.33 s^-1, kcat/Km(N-Acetylglucosamine) 470 M^-1 s^-1, kcat/Km(UDPgalactose) 3e+04 M^-1 s^-1, Vmax 9.833e-06 ± 1.667e-07 mol s^-1 g^-1, concentration(UDPgalactose) 0 to 0.0003 M, Km(N-Acetylglucosamine) 0.0007 ± 2e-05 M, concentration(N-Acetylglucosamine) 0.001 to 0.01 M
  - forward direction; Ki(UDPgalactose) 0.000158 ± 1e-05 M, Km(N-Acetylglucosamine) 0.011 ± 0.002 M, Km(UDPgalactose) 8.7e-05 ± 1e-05 M, kcat/Km(UDPgalactose) 5000 M^-1 s^-1, concentration(N-Acetylglucosamine) 0.001 to 0.01 M, kcat 0.52 s^-1, Vmax 1.533e-05 ± 5e-06 mol s^-1 g^-1, concentration(UDPgalactose) 0 to 0.0003 M, kcat/Km(N-Acetylglucosamine) 40 M^-1 s^-1
Bos taurus: N-acetyllactosamine synthase (EC 2.4.1.90), B4GALT1 (P08037). Source: An inhibitor of the human UDP-GlcNAc 4-epimerase identified from a uridine-based  library: a strategy to inhibit O-linked glycosylation (PMID 11841944).
  - forward direction; rate law Michaelis-Menten; pH 8.5; concentration(N-Acetylglucosamine) 0.004 M, Vmax 1.667e-08 katal l^-1, Km(UDPgalactose) 0.0001 M

Reaction: UDPgalactose + N-Acetylglucosamine <-> UDP + N-Acetyllactosamine (SABIO-RK)
MetaNetX Reaction: MNXR133248